MNXR133187: glucose 1-dehydrogenase [NAD(P)(+)]

Reaction: NADH (MNXM10) + D-galactonate (MNXM1734) = D-galactose (MNXM1108176) + NAD(+) (MNXM8)
Not balanced or not checked.
EC numbers: 1.1.1.47 (glucose 1-dehydrogenase [NAD(P)(+)])

The same reaction in each source database:
- SABIO-RK 7098: NAD+ + D-Galactose = NADH + H+ + D-Galactonate
